Ang II induces multiple signaling pathways that regulate Na, K–ATPase activity
Molecular Basis of Na, K–ATPase Regulation of Diseases: Hormone and FXYD2 Interactions. Bárbara Martins Cordeiro, et al. Int J Mol Sci. 2024 Dec;25(24). PMC11678576, F4

Ang II induces multiple signaling pathways that regulate Na, K–ATPase activity. In the adenylate cyclase–cAMP–PKA pathway, the phosphorylation of the α subunit by PKA inhibits Na, K–ATPase activity. Stimulatory effect of Ang II via the AT1R. The GRK4 increased phosphorylation of AT2R is associated with the inhibition of Na, K–ATPase. A signaling pathway involving PKC and the interaction of Na, K–ATPase with the adaptor protein 1 (AP1) recruits Na, K–ATPase molecules to the plasma membrane

Candidate Homo sapiens genes, from OCR of the figure and alias matching: ADCY1, ADCY2, ADCY3, ADCY4, ADCY5, ADCY6, ADCY7, ADCY8, ADCY9, ADCY10, ANGPT2, VPS51, PRKAR1A, PRKAR1B, PRKAR2A, PRKAR2B, PRKACA, PRKACB, PRKACG, AGTR1, ATP1A1, ATP1A2, ATP1A3, ATP1A4, ATP1B1, ATP1B2, ATP1B3, ATP1B4, HSPG2, PLCE1, PLCZ1, PLCB1, PLCB2, PLCB3, PLCB4, PLCD1, PLCD3, PLCD4, PLCG1, PLCG2, PRRT2, PRKCA, PRKCB, PRKCD, PRKCE, PRKCG, PRKCH, PRKCI, PRKCQ, PRKCZ, PRKD3, PSMD13, RPS11, RBM10, FOS, FOSB, JUN, JUNB, JUND, FOSL1, FOSL2, RPS18, CAMP
